RHEA:29771: arsenate(in) + ATP + H2O = arsenate(out) + ADP + phosphate + H(+)

Left side:
- arsenate [arsenate(2−)] (inside): CHEBI:48597; formula AsHO4, charge -2; SMILES O=[As]([O-])([O-])O
- ATP [ATP(4−)]: CHEBI:30616; formula C10H12N5O13P3, charge -4; SMILES Nc1ncnc2c1ncn2[C@@H]1O[C@H](COP(=O)([O-])OP(=O)([O-])OP(=O)([O-])[O-])[C@@H](O)[C@H]1O
- H2O [water]: CHEBI:15377; formula H2O, charge 0; SMILES O
Right side:
- arsenate [arsenate(2−)] (outside): CHEBI:48597; formula AsHO4, charge -2; SMILES O=[As]([O-])([O-])O
- ADP [ADP(3−)]: CHEBI:456216; formula C10H12N5O10P2, charge -3; SMILES Nc1ncnc2c1ncn2[C@@H]1O[C@H](COP(=O)([O-])OP(=O)([O-])[O-])[C@@H](O)[C@H]1O
- phosphate [hydrogenphosphate]: CHEBI:43474; formula HO4P, charge -2; SMILES O=P([O-])([O-])O
- H(+) [hydron]: CHEBI:15378; formula H, charge 1; SMILES [H+]
Reaction SMILES (left to right): O=[As]([O-])([O-])O.NC1=NC=NC2=C1N=CN2[C@@H]1O[C@H](COP(=O)([O-])OP(=O)([O-])OP(=O)([O-])[O-])[C@@H](O)[C@H]1O.[H]O[H]>>O=[As]([O-])([O-])O.NC1=NC=NC2=C1N=CN2[C@@H]1O[C@H](COP(=O)([O-])OP(=O)([O-])[O-])[C@@H](O)[C@H]1O.O=P([O-])([O-])O.[H+]
Status: approved, transport across a membrane, chemically balanced.
Cross-references: EcoCyc RXN-22326; MetaCyc RXN-22326
